MNXR161381: Phospholipid: diacylglycerol acyltransferase (16:1(9Z)/16:1(9Z)/16:1(9Z))

Reaction: Triacylglycerol (16:1(9Z)/16:1(9Z)/16:1(9Z)) (MNXM1094195) + a 1-acyl-sn-glycero-3-phosphoethanolamine (n-C16:1) (MNXM6601) = 1,2-Diacyl-sn-glycerol (dihexadec-9-enoyl, n-C16:1) (MNXM3774) + Phosphatidylethanolamine (dihexadec-9enoyl, n-C16:1) (MNXM739592)
Not balanced or not checked.
Compounds:
- Triacylglycerol (16:1(9Z)/16:1(9Z)/16:1(9Z)) (MNXM1094195; biggM:tag1619Z1619Z1619Z)
- a 1-acyl-sn-glycero-3-phosphoethanolamine (n-C16:1) (MNXM6601; metacycM:CPD0-2151), C21H42NO7P, charge 0, SMILES CCCCCCCCC=CCCCCCC(=O)OC[C@@H](O)COP(=O)([O-])OCC[NH3+]
- 1,2-Diacyl-sn-glycerol (dihexadec-9-enoyl, n-C16:1) (MNXM3774; biggM:12dgr161), C35H64O5, charge 0, SMILES CCCCCCC=CCCCCCCCC(=O)OCC(CO)OC(=O)CCCCCCCC=CCCCCCC
- Phosphatidylethanolamine (dihexadec-9enoyl, n-C16:1) (MNXM739592; biggM:pe161), C37H70NO8P, charge 0, SMILES CCCCCCC=CCCCCCCCC(=O)OCC(COP(=O)([O-])OCC[NH3+])OC(=O)CCCCCCCC=CCCCCCC

The same reaction in each source database:
- BiGG PLDAGAT_HDE_HDE_HDE_PE_11_c (Phospholipid: diacylglycerol acyltransferase (16:1(9Z)/16:1(9Z)/16:1(9Z))): 1-Acyl-sn-glycero-3-phosphoethanolamine (n-C16:1) + Triacylglycerol (16:1(9Z)/16:1(9Z)/16:1(9Z)) = 1,2-Diacyl-sn-glycerol (dihexadec-9-enoyl, n-C16:1) + Phosphatidylethanolamine (dihexadec-9enoyl, n-C16:1)
